# References for The Eukaryotic Cytochrome b561 (Cytb561) Family (TC 5.B.2)

Bashtovyy, D., A. Bérczi, H. Asard, and T. Páli. (2003). Structure prediction of the di-heme cytochrome b561 protein family. Protoplasma 221: 31-40.
Bérczi, A. and L. Zimányi. (2014). The trans-membrane cytochrome b561 proteins: structural information and biological function. Curr. Protein. Pept. Sci. 15: 745-760.
Bérczi, A., Z. Márton, K. Laskay, A. Tóth, G. Rákhely, &.#.1.9.3.;. Duzs, K. Sebők-Nagy, T. Páli, and L. Zimányi. (2023). Spectral and Redox Properties of a Recombinant Mouse Cytochrome 561 Protein Suggest Transmembrane Electron Transfer Function. Molecules 28:.
Glanfield, A., D.P. McManus, D.J. Smyth, E.M. Lovas, A. Loukas, G.N. Gobert, and M.K. Jones. (2010). A cytochrome b561 with ferric reductase activity from the parasitic blood fluke, Schistosoma japonicum. PLoS Negl Trop Dis 4: e884.
Gradogna, A., L. Lagostena, S. Beltrami, E. Tosato, C. Picco, J. Scholz-Starke, F. Sparla, P. Trost, and A. Carpaneto. (2023). Tonoplast cytochrome b561 is a transmembrane ascorbate-dependent monodehydroascorbate reductase: functional characterisation of electron currents in plant vacuoles. New Phytol. [Epub: Ahead of Print]
Kaplan, J. (2002). Mechanisms of cellular iron acquisition: another iron in the fire. Cell 111: 603-606.
Kimball, R.A. and M.H. Saier, Jr. (2002). Voltage-gated H+ channels associated with human phagocyte superoxide-generating NADPH oxidases: sequence comparisons, structural predictions, and phylogenetic analyses. Mol. Membr. Biol. 19: 137-147.
Lane, D.J. and A. Lawen. (2009). Ascorbate and plasma membrane electron transport--enzymes vs efflux. Free Radic Biol Med 47: 485-495.
Latunde-Dada, G.O., J. Van der Westhuizen, C.D. Vulpe, G.J. Anderson, R.J. Simpson, and A.T. McKie. (2002). Molecular and functional roles of duodenal cytochrome B (dcytb) in iron metabolism. Blood Cells Mol. Dis. 29: 356-360.
Lu, P., D. Ma, C. Yan, X. Gong, M. Du, and Y. Shi. (2014). Structure and mechanism of a eukaryotic transmembrane ascorbate-dependent oxidoreductase. Proc. Natl. Acad. Sci. USA 111: 1813-1818.
Lu, Q., J.P. Lu, X.D. Li, X.H. Liu, H. Min, and F.C. Lin. (2008). Magnaporthe oryzae MTP1 gene encodes a type III transmembrane protein involved in conidiation and conidial germination. J Zhejiang Univ Sci B 9: 511-519.
McKie, A.T., D. Barrow, G.O. Latunde-Dada, A. Rolfs, G. Sager, E. Mudaly, M. Mudaly, C. Richardson, D. Barlow, A. Bomford, T.J. Peters, K.B. Raja, S. Shirali, M.A. Hediger, F. Farzaneh, and R.J. Simpson. (2001). An iron-regulated ferric reductase associated with the absorption of dietary iron. Science 291: 1755-1759.
McKie, A.T., G.O. Latunde-Dada, S. Miret, J.A. McGregor, G.J. Anderson, C.D. Vulpe, J.M. Wrigglesworth, and R.J. Simpson. (2002). Molecular evidence for the role of a ferric reductase in iron transport. Biochem. Soc. Trans. 30: 722-724.
Nakanishi, N., F. Takeuchi, and M. Tsubaki. (2007). Histidine cycle mechanism for the concerted proton/electron transfer from ascorbate to the cytosolic haem b centre of cytochrome b561: a unique machinery for the biological transmembrane electron transfer. J Biochem 142: 553-560.
Oakhill, J.S., S.J. Marritt, E.G. Gareta, R. Cammack, and A.T. McKie. (2008). Functional characterization of human duodenal cytochrome b (Cybrd1): Redox properties in relation to iron and ascorbate metabolism. Biochim. Biophys. Acta. 1777: 260-268.
Perin, M.S., V.A. Fried, C.A. Slaughter, and T.C. Sudhof. (1988). The structure of cytochrome b561, a secretory vesicle-specific electron transport protein. EMBO J. 7: 2697-2703.
Perozzo, A.M., P.M.G.E. Brown, and D. Bowie. (2023). Alternative splicing of the flip/flop cassette and TARP auxiliary subunits engage in a privileged relationship that fine-tunes AMPA receptor gating. J. Neurosci. [Epub: Ahead of Print]
Picco C., Scholz-Starke J., Naso A., Preger V., Sparla F., Trost P. and Carpaneto A. (2014). How are cytochrome b561 electron currents controlled by membrane voltage and substrate availability? Antioxid Redox Signal. 21(3):384-91.
Picco, C., J. Scholz-Starke, M. Festa, A. Costa, F. Sparla, P. Trost, and A. Carpaneto. (2015). Direct Recording of Trans-Plasma Membrane Electron Currents Mediated by a Member of the Cytochrome b561 Family of Soybean. Plant Physiol. 169: 986-995.
Shen, J., G. Wu, A.L. Tsai, and M. Zhou. (2022). Transmembrane helices mediate the formation of a stable ternary complex of bR, cyt b, and SCD1. Commun Biol 5: 956.
Stewart, M., P. Lau, G. Banks, R.S. Bains, E. Castroflorio, P.L. Oliver, C.L. Dixon, M.C. Kruer, D.M. Kullmann, A. Acevedo-Arozena, S.E. Wells, S. Corrochano, and P.M. Nolan. (2019). Loss of disrupts synaptic AMPA receptor function, and results in neurodevelopmental, motor, cognitive and electrographical abnormalities. Dis Model Mech 12:.
Su, D. and H. Asard. (2006). Three mammalian cytochromes b561 are ascorbate-dependent ferrireductases. FEBS J. 273: 3722-3734.
Su, D., J.M. May, M.J. Koury, and H. Asard. (2006). Human erythrocyte membranes contain a cytochrome b561 that may be involved in extracellular ascorbate recycling. J. Biol. Chem. 281: 39852-39859.
Tosato, E., E. Di Franco, S.H. Hassan, A. Gradogna, L. Lagostena, C. Picco, F. Sparla, P. Trost, and A. Carpaneto. (2025). Electron currents mediated by tonoplast cytochromes b561. Eur Biophys. J. [Epub: Ahead of Print]
Verelst, W. and H. Asard. (2003). A phylogenetic study of cytochrome b561 proteins. Genome Biology 4: R38.
Verelst, W. and H. Asard. (2004). Analysis of an Arabidopsis thaliana protein family, structurally related to cytochromes b561 and potentially involved in catecholamine biochemistry in plants. J Plant Physiol. 161: 175-181.
Zhang, D.L., D. Su, A. Bérczi, A. Vargas, and H. Asard. (2006). An ascorbate-reducible cytochrome b561 is localized in macrophage lysosomes. Biochim. Biophys. Acta. 1760: 1903-1913.